A KEGG ortholog group

This ortholog is Carlavirus coat protein.
KEGG ortholog K27006
Symbol: gp5
